MNXR161098: Phospholipid: diacylglycerol acyltransferase (20:5(5Z,8Z,11Z,14Z,17Z)/20:5(5Z,8Z,11Z,14Z,17Z)/20:4(5Z,8Z,11Z,14Z))

Reaction: 1,2-Diacyl-sn-glycerol(20:5(5Z,8Z,11Z,14Z,17Z)/20:5(5Z,8Z,11Z,14Z,17Z)) + Phosphatidylethanolamine(22:6(4Z,7Z,10Z,13Z,16Z,19Z)/20:4(5Z,8Z,11Z,14Z)) = 1-22:6(4Z,7Z,10Z,13Z,16Z,19Z)-2-lysophosphatidylethanolamine + Triacylglycerol (20:5(5Z,8Z,11Z,14Z,17Z)/20:5(5Z,8Z,11Z,14Z,17Z)/20:4(5Z,8Z,11Z,14Z))
Not balanced or not checked.
Compounds:
- 1,2-Diacyl-sn-glycerol(20:5(5Z,8Z,11Z,14Z,17Z)/20:5(5Z,8Z,11Z,14Z,17Z)) (MNXM1091561; biggM:12dgr205n3)
- Phosphatidylethanolamine(22:6(4Z,7Z,10Z,13Z,16Z,19Z)/20:4(5Z,8Z,11Z,14Z)) (MNXM1093919; biggM:pe226n3204n6)
- 1-22:6(4Z,7Z,10Z,13Z,16Z,19Z)-2-lysophosphatidylethanolamine (MNXM1091658; biggM:1agpe226)
- Triacylglycerol (20:5(5Z,8Z,11Z,14Z,17Z)/20:5(5Z,8Z,11Z,14Z,17Z)/20:4(5Z,8Z,11Z,14Z)) (MNXM1094231; biggM:tag205n3205n3204n6)

The same reaction in each source database:
- BiGG PLDAGAT_EPA_EPA_ARA_PE_16_c (Phospholipid: diacylglycerol acyltransferase (20:5(5Z,8Z,11Z,14Z,17Z)/20:5(5Z,8Z,11Z,14Z,17Z)/20:4(5Z,8Z,11Z,14Z))): 1-22:6(4Z,7Z,10Z,13Z,16Z,19Z)-2-lysophosphatidylethanolamine + Triacylglycerol (20:5(5Z,8Z,11Z,14Z,17Z)/20:5(5Z,8Z,11Z,14Z,17Z)/20:4(5Z,8Z,11Z,14Z)) = 1,2-Diacyl-sn-glycerol(20:5(5Z,8Z,11Z,14Z,17Z)/20:5(5Z,8Z,11Z,14Z,17Z)) + Phosphatidylethanolamine(22:6(4Z,7Z,10Z,13Z,16Z,19Z)/20:4(5Z,8Z,11Z,14Z))
